Pxdn: innate immunity interactions
Curated in InnateDB. Organism: Mus musculus.

- Eed physically associates with Pxdn (physical association). coimmunoprecipitation, stem cell, embryo, PMID 24457600